MNXR148464: reaction in the MetaNetX namespace

Reaction: S-adenosyl-L-homocysteine (MNXM1102167) + Histone N6-methyl-L-lysine (MNXM1669) = (S)-S-adenosyl-L-methionine (MNXM1363766) + Histone-L-lysine (MNXM729244)
Not balanced or not checked.
Compounds:
- S-adenosyl-L-homocysteine (MNXM1102167; chebi:57856), C14H20N6O5S, charge 0, SMILES NC1=NC=NC2=C1N=CN2[C@@H]1O[C@H](CSCC[C@H]([NH3+])C(=O)[O-])[C@@H](O)[C@H]1O
- Histone N6-methyl-L-lysine (MNXM1669; keggC:C03702), C8H15N3O2*2, charge 0, SMILES [*]NC(=O)[C@H](CCCCNC)NC([*])=O
- (S)-S-adenosyl-L-methionine (MNXM1363766; chebi:142094), C15H23N6O5S, charge 1, SMILES C[S@@+](CC[C@H]([NH3+])C(=O)[O-])C[C@H]1O[C@@H](N2C=NC3=C2N=CN=C3N)[C@H](O)[C@@H]1O
- Histone-L-lysine (MNXM729244; sabiorkM:6195)
EC numbers: 2.1.1.43 (Transferred entry: 2.1.1.354)

The same reaction in each source database:
- SABIO-RK 3679: S-Adenosyl-L-methionine + Histone-L-lysine = S-Adenosyl-L-homocysteine + Histone N6-methyl-L-lysine
